Comparative transcriptomic analysis uncovers conserved pathways involved in adventitious root formation in poplar
Comparative transcriptomic analysis uncovers conserved pathways involved in adventitious root formation in poplar. Jie Luo, et al. Physiol Mol Biol Plants. 2021 Sep;27(9):1903-1918. PMC8484428, F3

Conserved genes assigned to the MAPK signaling pathway. This figure wasadapted from the MAPK signaling pathway in the KEGG pathway. The gene expression levels in P. × euramericana (Pe) and P. simonii (Ps) of each time point during AR formation are shown in different columns in the colored grids, and the different rows represent the different genes. The colors indicate the levels of gene expression with red representing upregulation and blue representing downregulation. The gene expression levels of Pe and Ps during the different time points were normalized to 0 days after excision (DAE0) of the corresponding poplar species

Text mining of the figure suggests these Homo sapiens genes: CCR1, EBF1
